Possible Homo sapiens genes, matched automatically to the figure's text: CASP8, CASP5, BCL2, CASP6, IL18, MAPK11, MAPK9, MAPK14, CASP7, MAPK13, MAPK12, CASP4, CASP9, CASP1, CASP2, CASP12, MAPK3, MAPK10, CASP3, CASP10, MAPK1, CASP14, MAPK8

Caption: Curcumin induced autophagy via the ERK1/2 signal pathway to protect chondrocytes from apoptosis. IL-1β stimulates the IL-1β receptor, initiating an intracellular signal transduction cascade, which inhibits the cytoplasmic MAPK/ERK1/2 signaling pathway, then activates proinflammatory and pro-apoptotic gene production. ERK1/ERK2, a downstream kinase of the MAPK pathway, regulates the expression and activity of various transcription factors. Specific inhibition of ERK1/ERK2 by U0126 or IL-1β results in cleavage of caspase-3 in primary chondrocytes in vitro. Since activation of caspase-3 and DNA fragmentation are common features of apoptosis, the specific inhibition of the Ras-mitogen-activated kinase leads to chondrocyte apoptosis. Curcumin blocks the inhibition effect of U0126 or IL-1β on the MAPK pathway and activates autophagy in chondrocytes. Beclin-1 promotes LC3 activation. Recruitment and integration of LC3B-II into the growing phagophore, eventually results in the formation of autophagosomes.
Paper: Curcumin Inhibits Apoptosis of Chondrocytes through Activation ERK1/2 Signaling Pathways Induced Autophagy. Xiaodong Li, et al. Nutrients. 2017 Apr;9(4):414. PMC5409753, F7
Pathway figure: Curcumin induced autophagy via the ERK1/2 signal pathway to protect chondrocytes from apoptosis
